Recon3D: Androgen and estrogen synthesis and metabolism
Organism: Homo sapiens
85 reactions and 51 genes.

- Proton + Oxygen + Nicotinamide Adenine Dinucleotide Phosphate - Reduced + Estrone -> Water + Nicotinamide Adenine Dinucleotide Phosphate + 4-Hydroxyestrone in the lysosome. Quinine 3-Monooxygenase (EC 1.14.13.67), no gene assigned. PMID 1449532, 9380738.
- Hydrogen Peroxide + 4-Hydroxyestrone <-> 2 Water + Estrone-3,4-Semiquinone in the lysosome. Peroxidase (EC 1.11.1.7, 1.11.1.8, 1.11.2.2), encoded by MPO or TPO or PRDX6 or LPO or EPX.
- Oxygen + Proton + Nicotinamide Adenine Dinucleotide Phosphate - Reduced + Estrone -> Water + Nicotinamide Adenine Dinucleotide Phosphate + 4-Hydroxyestrone in the endoplasmic reticulum. Quinine 3-Monooxygenase (EC 1.14.13.67), encoded by CYP3A4. PMID 1449532, 9380738.
- 4-Hydroxyestrone + Hydrogen Peroxide <-> 2 Water + Estrone-3,4-Semiquinone in the endoplasmic reticulum. Peroxidase (EC 1.11.1.7, 1.11.1.8, 1.11.2.2), encoded by MPO or TPO or PRDX6 or LPO or EPX.
- Proton + Oxygen + Nicotinamide Adenine Dinucleotide Phosphate - Reduced + Estrone -> Water + Nicotinamide Adenine Dinucleotide Phosphate + 2-Hydroxyestrone in the lysosome. Quinine 3-Monooxygenase (EC 1.14.13.67), no gene assigned. PMID 1449532, 9380738.
- Hydrogen Peroxide + 2-Hydroxyestrone <-> 2 Water + Estrone-2,3-Semiquinone in the lysosome. Peroxidase (EC 1.11.1.7, 1.11.1.8, 1.11.2.2), encoded by MPO or TPO or PRDX6 or LPO or EPX.
- Oxygen + Proton + Nicotinamide Adenine Dinucleotide Phosphate - Reduced + Estrone -> Water + Nicotinamide Adenine Dinucleotide Phosphate + 2-Hydroxyestrone in the endoplasmic reticulum. Quinine 3-Monooxygenase (EC 1.14.13.67), encoded by CYP3A4. PMID 1449532, 9380738.
- S-Adenosyl-L-Methionine + 2-Hydroxyestrone <-> S-Adenosyl-L-Homocysteine + Proton + 2-Methoxyestrone in the endoplasmic reticulum. Catechol O-Methyltransferase (EC 2.1.1.6), no gene assigned. PMID 11559542, 9380738.
- 2-Hydroxyestrone + Hydrogen Peroxide <-> 2 Water + Estrone-2,3-Semiquinone in the endoplasmic reticulum. Peroxidase (EC 1.11.1.7, 1.11.1.8, 1.11.2.2), encoded by MPO or TPO or PRDX6 or LPO or EPX.
- Reduced Glutathione + 17Beta-Estradiol-2,3-Quinone <-> 2-Hydroxy-17Beta-Estradiol-4-S-Glutathione in the mitochondrion. Glutathione Transferase (EC 2.5.1.18), encoded by GSTZ1 or MGST1 or GSTK1. PMID 9705753.
- Reduced Glutathione + 17Beta-Estradiol-2,3-Quinone <-> 2-Hydroxy-17Beta-Estradiol-4-S-Glutathione in the endoplasmic reticulum. Glutathione Transferase (EC 2.5.1.18), encoded by MGST3 or MGST2 or MGST1. PMID 9705753.
- Reduced Glutathione + 17Beta-Estradiol-2,3-Quinone <-> 2-Hydroxy-17Beta-Estradiol-4-S-Glutathione in the peroxisome. Glutathione Transferase (EC 2.5.1.18), encoded by GSTK1. PMID 9705753.
- 2 Water + 3 Oxygen + 17Beta-Estradiol-2,3-Semiquinone -> 4 Proton + 4 Superoxide + 17Beta-Estradiol-2,3-Quinone in the cytosol. RE1701 (EC 2.3.1.16), no gene assigned. PMID 9380738.
- Reduced Glutathione + 17Beta-Estradiol-2,3-Quinone <-> 2-Hydroxy-17Beta-Estradiol-4-S-Glutathione in the cytosol. Glutathione Transferase (EC 2.5.1.18), no gene assigned. PMID 9705753.
- Reduced Glutathione + 17Beta-Estradiol-2,3-Quinone <-> 2-Hydroxy-17Beta-Estradiol-1-S-Glutathione in the cytosol. Glutathione Transferase (EC 2.5.1.18), no gene assigned. PMID 9380738.
- 2 Water + 3 Oxygen + 17Beta-Estradiol-3,4-Semiquinone -> 4 Proton + 4 Superoxide + 17Beta-Estradiol-3,4-Quinone in the cytosol. RE1702 (EC 2.3.1.16), no gene assigned. PMID 9380738.
- Reduced Glutathione + 17Beta-Estradiol-3,4-Quinone <-> 4-Hydroxy-17Beta-Estradiol-2-S-Glutathione in the cytosol. Glutathione Transferase (EC 2.5.1.18), no gene assigned. PMID 12119004, 9380738.
- Reduced Glutathione + Estrone-2,3-Quinone <-> 2-Hydroxyestrone-1-S-Glutathione in the mitochondrion. Glutathione Transferase (EC 2.5.1.18), encoded by GSTZ1 or MGST1 or GSTK1. PMID 12119004, 9380738.
- Reduced Glutathione + Estrone-2,3-Quinone <-> 2-Hydroxyestrone-1-S-Glutathione in the endoplasmic reticulum. Glutathione Transferase (EC 2.5.1.18), encoded by MGST3 or MGST2 or MGST1. PMID 12119004, 9380738.
- Reduced Glutathione + Estrone-2,3-Quinone <-> 2-Hydroxyestrone-1-S-Glutathione in the peroxisome. Glutathione Transferase (EC 2.5.1.18), encoded by GSTK1. PMID 12119004, 9380738.
- Reduced Glutathione + 17Beta-Estradiol-3,4-Quinone <-> 4-Hydroxy-17Beta-Estradiol-2-S-Glutathione in the mitochondrion. Glutathione Transferase (EC 2.5.1.18), encoded by GSTZ1 or MGST1 or GSTK1. PMID 12119004, 9380738.
- Reduced Glutathione + 17Beta-Estradiol-3,4-Quinone <-> 4-Hydroxy-17Beta-Estradiol-2-S-Glutathione in the endoplasmic reticulum. Glutathione Transferase (EC 2.5.1.18), encoded by MGST3 or MGST2 or MGST1. PMID 12119004, 9380738.
- Reduced Glutathione + 17Beta-Estradiol-3,4-Quinone <-> 4-Hydroxy-17Beta-Estradiol-2-S-Glutathione in the peroxisome. Glutathione Transferase (EC 2.5.1.18), encoded by GSTK1. PMID 12119004, 9380738.
- Reduced Glutathione + Estrone-3,4-Quinone <-> 4-Hydroxyestrone-2-S-Glutathione in the mitochondrion. Glutathione Transferase (EC 2.5.1.18), encoded by GSTZ1 or MGST1 or GSTK1. PMID 12119004, 9380738.
- Reduced Glutathione + Estrone-3,4-Quinone <-> 4-Hydroxyestrone-2-S-Glutathione in the endoplasmic reticulum. Glutathione Transferase (EC 2.5.1.18), encoded by MGST3 or MGST2 or MGST1. PMID 12119004, 9380738.
- Reduced Glutathione + Estrone-3,4-Quinone <-> 4-Hydroxyestrone-2-S-Glutathione in the peroxisome. Glutathione Transferase (EC 2.5.1.18), encoded by GSTK1. PMID 12119004, 9380738.
- Oxygen + Proton + Nicotinamide Adenine Dinucleotide Phosphate - Reduced + Estrone -> Water + Nicotinamide Adenine Dinucleotide Phosphate + 16Alpha-Hydroxyestrone in the endoplasmic reticulum. Unspecific Monooxygenase (EC 1.14.14.1), encoded by CYP1A1 or CYP1A2 or CYP2E1 or CYP3A4 or CYP2C8 or CYP2D6 or CYP2A6 or CYP19A1 or CYP2C9 or CYP4B1 or CYP2B6 or CYP3A5 or CYP2A7 or CYP3A7 or CYP2F1 or CYP2C18 or CYP2J2 or CYP4F8 or CYP1B1 or CYP2A13 or CYP4Z1 or CYP4X1 or CYP2S1 or CYP3A43 or CYP4F11 or CYP4F12. PMID 10337002, 12038704.
- Reduced Glutathione + 17Beta-Estradiol-2,3-Quinone <-> 2-Hydroxy-17Beta-Estradiol-1-S-Glutathione in the mitochondrion. Glutathione Transferase (EC 2.5.1.18), encoded by GSTZ1 or MGST1 or GSTK1. PMID 9380738.
- Reduced Glutathione + 17Beta-Estradiol-2,3-Quinone <-> 2-Hydroxy-17Beta-Estradiol-1-S-Glutathione in the endoplasmic reticulum. Glutathione Transferase (EC 2.5.1.18), encoded by MGST3 or MGST2 or MGST1. PMID 9380738.
- Reduced Glutathione + 17Beta-Estradiol-2,3-Quinone <-> 2-Hydroxy-17Beta-Estradiol-1-S-Glutathione in the peroxisome. Glutathione Transferase (EC 2.5.1.18), encoded by GSTK1. PMID 9380738.
- Reduced Glutathione + Estrone-2,3-Quinone <-> 2-Hydroxyestrone-4-S-Glutathione in the mitochondrion. Glutathione Transferase (EC 2.5.1.18), encoded by GSTZ1 or MGST1 or GSTK1. PMID 9380738.
- Reduced Glutathione + Estrone-2,3-Quinone <-> 2-Hydroxyestrone-4-S-Glutathione in the endoplasmic reticulum. Glutathione Transferase (EC 2.5.1.18), encoded by MGST3 or MGST2 or MGST1. PMID 9380738.
- Reduced Glutathione + Estrone-2,3-Quinone <-> 2-Hydroxyestrone-4-S-Glutathione in the peroxisome. Glutathione Transferase (EC 2.5.1.18), encoded by GSTK1. PMID 9380738.
- Oxygen + Proton + Nicotinamide Adenine Dinucleotide Phosphate - Reduced + Estradiol -> Water + Nicotinamide Adenine Dinucleotide Phosphate + 2-Hydroxyestradiol in the endoplasmic reticulum. Unspecific Monooxygenase (EC 1.14.14.1), encoded by CYP1A1 or CYP1A2 or CYP2E1 or CYP3A4 or CYP2C8 or CYP2D6 or CYP2A6 or CYP19A1 or CYP2C9 or CYP4B1 or CYP2B6 or CYP3A5 or CYP2A7 or CYP3A7 or CYP2F1 or CYP2C18 or CYP2J2 or CYP4F8 or CYP1B1 or CYP2A13 or CYP4Z1 or CYP4X1 or CYP2S1 or CYP3A43 or CYP4F11 or CYP4F12. PMID 9380738.
- Nicotinamide Adenine Dinucleotide Phosphate + 5Alpha-Androstane-3Alpha,17Beta-Diol <-> Proton + Nicotinamide Adenine Dinucleotide Phosphate - Reduced + 17Beta-Hydroxy-5Alpha-Androstan-3-One in the cytosol. 3Alpha-Hydroxysteroid 3-Dehydrogenase (Si-Specific) (EC 1.1.1.50), no gene assigned. PMID 10487690, 11134149.
- Proton + Nicotinamide Adenine Dinucleotide + Androst-5-Ene-3Beta,17Beta-Diol <-> Nicotinamide Adenine Dinucleotide - Reduced + 17Beta-Hydroxy-5Alpha-Androstan-3-One in the cytosol. 3Beta-Hydroxy-Delta5-Steroid Dehydrogenase (EC 1.1.1.145), no gene assigned. PMID 10487690, 11134149.
- Proton + 17Beta-Hydroxy-5Alpha-Androstan-3-One + Sulfate <-> Water + 5Alpha-Dihydrotestosterone Sulfate in the cytosol. Steryl-Sulfatase (EC 3.1.6.2), encoded by STS. PMID 11886493. IT - fixed proton
- Proton + Nicotinamide Adenine Dinucleotide + Androst-5-Ene-3Beta,17Beta-Diol <-> Nicotinamide Adenine Dinucleotide - Reduced + 17Beta-Hydroxy-5Alpha-Androstan-3-One in the mitochondrion. 3Beta-Hydroxy-Delta5-Steroid Dehydrogenase (EC 1.1.1.145), encoded by HSD3B1 or HSD3B2. PMID 10487690, 11134149.
- Proton + Nicotinamide Adenine Dinucleotide + Androst-5-Ene-3Beta,17Beta-Diol <-> 17Beta-Hydroxy-5Alpha-Androstan-3-One + Nicotinamide Adenine Dinucleotide - Reduced in the endoplasmic reticulum. 3Beta-Hydroxy-Delta5-Steroid Dehydrogenase (EC 1.1.1.145), encoded by HSD3B1 or HSD3B2. PMID 10487690, 11134149.
- 17Beta-Hydroxy-5Alpha-Androstan-3-One + Proton + Sulfate <-> Water + 5Alpha-Dihydrotestosterone Sulfate in the endoplasmic reticulum. Steryl-Sulfatase (EC 3.1.6.2), encoded by STS. PMID 11886493. IT - fixed proton
- Proton + Sulfate + 17Beta-Hydroxy-5Alpha-Androstan-3-One <-> Water + 5Alpha-Dihydrotestosterone Sulfate in the lysosome. Steryl-Sulfatase (EC 3.1.6.2), encoded by STS. PMID 11886493. IT - fixed proton
- Proton + Sulfate + Androsterone <-> Water + Androsterone Sulfate in the lysosome. Steryl-Sulfatase (EC 3.1.6.2), encoded by STS. PMID 2969800. IT - fixed proton
- Androsterone + Proton + Sulfate <-> Water + Androsterone Sulfate in the endoplasmic reticulum. Steryl-Sulfatase (EC 3.1.6.2), encoded by STS. PMID 2969800. IT - fixed proton
- Oxygen + Proton + Nicotinamide Adenine Dinucleotide Phosphate - Reduced + Pregnenolone -> Water + Nicotinamide Adenine Dinucleotide Phosphate + 17Alpha-Hydroxypregnenolone in the cytosol. Steroid 17Alpha-Monooxygenase (EC 1.14.99.9), encoded by CYP17A1. PMID 10406467.
- Oxygen + 2 Proton + 2 Nicotinamide Adenine Dinucleotide Phosphate - Reduced + 17Alpha-Hydroxypregnenolone -> 2 Water + 2 Nicotinamide Adenine Dinucleotide Phosphate + Acetaldehyde + 3Beta-Hydroxyandrost-5-En-17-One in the cytosol. 17Alpha-Hydroxypregnenolone Acetaldehyde-Lyase (EC 4.1.2.30), encoded by CYP17A1. PMID 10406467, 9536209. KEGG R08516.
- Nicotinamide Adenine Dinucleotide + 3Beta-Hydroxyandrost-5-En-17-One -> Proton + Nicotinamide Adenine Dinucleotide - Reduced + Androst-5-Ene-3,17-Dione in the cytosol. 3Beta-Hydroxy-Delta5-Steroid Dehydrogenase (EC 1.1.1.145), encoded by HSD3B1 or HSD3B2.
- Proton + Nicotinamide Adenine Dinucleotide + Androst-5-Ene-3,17-Dione -> Nicotinamide Adenine Dinucleotide - Reduced + Androst-4-Ene-3,17-Dione in the cytosol. Steroid Delta-Isomerase (EC 5.3.3.1), encoded by HSD3B1 or HSD3B2. PMID 2243100, 9536209.
- Proton + Nicotinamide Adenine Dinucleotide Phosphate - Reduced + Androst-4-Ene-3,17-Dione <-> Nicotinamide Adenine Dinucleotide Phosphate + 5Alpha-Androstane-3,17-Dione in the cytosol. Delta4-3-Oxosteroid 5Beta-Reductase (EC 1.3.1.3, 1.3.99.6), encoded by AKR1D1. KEGG R01835.
- Proton + Nicotinamide Adenine Dinucleotide - Reduced + 5Alpha-Androstane-3,17-Dione -> Nicotinamide Adenine Dinucleotide + Androsterone in the cytosol. 3 (Or 17)Alpha-Hydroxysteroid Dehydrogenase (EC 1.1.1.209, 1.1.1.213, 1.1.1.50), encoded by AKR1C2 or AKR1C1 or AKR1C3 or AKR1C4. KEGG R02476.
- Proton + Androsterone + Sulfate <-> Water + Androsterone Sulfate in the cytosol. Steryl-Sulfatase (EC 3.1.6.2), encoded by STS. PMID 2969800. IT - fixed proton
- Proton + Nicotinamide Adenine Dinucleotide Phosphate - Reduced + 5Alpha-Androstane-3,17-Dione -> Nicotinamide Adenine Dinucleotide Phosphate + Androsterone in the cytosol. 3 (Or 17)Alpha-Hydroxysteroid Dehydrogenase (EC 1.1.1.209, 1.1.1.213, 1.1.1.50), encoded by AKR1C2 or AKR1C1 or AKR1C3 or AKR1C4. KEGG R02477.
- Oxygen + 2 Proton + Androst-4-Ene-3,17-Dione -> Water + 19-Hydroxyandrostenedione in the cytosol. Unspecific Monooxygenase (EC 1.14.14.1), encoded by CYP3A43 or CYP2D6 or CYP3A5 or CYP2C18 or CYP2E1 or CYP2J2 or CYP19A1 or CYP1B1 or CYP2C9 or CYP2C8 or CYP1A1 or CYP1A2 or CYP4B1 or CYP2U1 or CYP3A4 or CYP3A7 or CYP2C19 or CYP2S1 or CYP4F11 or CYP4Z1 or CYP4F12 or CYP4X1 or CYP4F8 or CYP2B6 or CYP2F1 or CYP2A13 or CYP2A7 or CYP2A6.
- Oxygen + 19-Hydroxyandrostenedione -> Hydrogen Peroxide + 19-Oxoandrostenedione in the cytosol. Unspecific Monooxygenase (EC 1.14.14.1), encoded by CYP3A43 or CYP2D6 or CYP3A5 or CYP2C18 or CYP2E1 or CYP2J2 or CYP19A1 or CYP1B1 or CYP2C9 or CYP2C8 or CYP1A1 or CYP1A2 or CYP4B1 or CYP2U1 or CYP3A4 or CYP3A7 or CYP2C19 or CYP2S1 or CYP4F11 or CYP4Z1 or CYP4F12 or CYP4X1 or CYP4F8 or CYP2B6 or CYP2F1 or CYP2A13 or CYP2A7 or CYP2A6.
- Oxygen + Proton + 19-Oxoandrostenedione -> Water + Formate + Estrone in the cytosol. Unspecific Monooxygenase (EC 1.14.14.1), encoded by CYP3A43 or CYP2D6 or CYP3A5 or CYP2C18 or CYP2E1 or CYP2J2 or CYP19A1 or CYP1B1 or CYP2C9 or CYP2C8 or CYP1A1 or CYP1A2 or CYP4B1 or CYP2U1 or CYP3A4 or CYP3A7 or CYP2C19 or CYP2S1 or CYP4F11 or CYP4Z1 or CYP4F12 or CYP4X1 or CYP4F8 or CYP2B6 or CYP2F1 or CYP2A13 or CYP2A7 or CYP2A6.
- Oxygen + Proton + Nicotinamide Adenine Dinucleotide Phosphate - Reduced + Estrone -> Water + Nicotinamide Adenine Dinucleotide Phosphate + 4-Hydroxyestrone in the cytosol. Quinine 3-Monooxygenase (EC 1.14.13.67), no gene assigned. PMID 1449532, 9380738.
- S-Adenosyl-L-Methionine + 4-Hydroxyestrone <-> Proton + S-Adenosyl-L-Homocysteine + 4-Methoxyestrone in the cytosol. Catechol O-Methyltransferase (EC 2.1.1.6), no gene assigned. PMID 11559542, 9380738.
- S-Adenosyl-L-Methionine + 2-Hydroxyestradiol <-> Proton + S-Adenosyl-L-Homocysteine + 2-Hydroxy-3-Methoxy-17Beta-Estradiol in the cytosol. Catechol O-Methyltransferase (EC 2.1.1.6), no gene assigned. PMID 11559542, 9380738.
- S-Adenosyl-L-Methionine + 4-Hydroxyestradiol <-> Proton + S-Adenosyl-L-Homocysteine + 4-Methoxy-17Beta-Estradiol in the cytosol. Catechol O-Methyltransferase (EC 2.1.1.6), no gene assigned. PMID 11559542, 9380738.
- S-Adenosyl-L-Methionine + 2-Hydroxyestrone <-> Proton + S-Adenosyl-L-Homocysteine + 2-Methoxyestrone in the cytosol. Catechol O-Methyltransferase (EC 2.1.1.6), no gene assigned. PMID 11559542, 9380738.
- S-Adenosyl-L-Methionine + 2-Hydroxyestrone <-> Proton + S-Adenosyl-L-Homocysteine + 2-Hydroxy-3-Methoxyestrone in the cytosol. Catechol O-Methyltransferase (EC 2.1.1.6), no gene assigned. PMID 11559542, 9380738.
- S-Adenosyl-L-Methionine + 2-Hydroxyestradiol <-> Proton + S-Adenosyl-L-Homocysteine + 2-Methoxyestradiol-17Beta in the cytosol. Catechol O-Methyltransferase (EC 2.1.1.6), no gene assigned. PMID 11559542.
- Hydrogen Peroxide + 4-Hydroxyestrone <-> 2 Water + Estrone-3,4-Semiquinone in the cytosol. Peroxidase (EC 1.11.1.7, 1.11.1.8, 1.11.2.2), encoded by MPO or TPO or PRDX6 or LPO or EPX.
- 2 Water + 3 Oxygen + Estrone-3,4-Semiquinone -> 4 Proton + 4 Superoxide + Estrone-3,4-Quinone in the cytosol. RE1700 (EC 2.3.1.16), no gene assigned. PMID 9380738.
- Reduced Glutathione + Estrone-3,4-Quinone <-> 4-Hydroxyestrone-2-S-Glutathione in the cytosol. Glutathione Transferase (EC 2.5.1.18), no gene assigned. PMID 12119004, 9380738.
- Oxygen + Proton + Nicotinamide Adenine Dinucleotide Phosphate - Reduced + Estrone -> Water + Nicotinamide Adenine Dinucleotide Phosphate + 2-Hydroxyestrone in the cytosol. Quinine 3-Monooxygenase (EC 1.14.13.67), no gene assigned. PMID 1449532, 9380738.
- Hydrogen Peroxide + 2-Hydroxyestrone <-> 2 Water + Estrone-2,3-Semiquinone in the cytosol. Peroxidase (EC 1.11.1.7, 1.11.1.8, 1.11.2.2), encoded by MPO or TPO or PRDX6 or LPO or EPX.
- 2 Water + 3 Oxygen + Estrone-2,3-Semiquinone -> 4 Proton + 4 Superoxide + Estrone-2,3-Quinone in the cytosol. RE1699 (EC 2.7.1.21), no gene assigned. PMID 9380738.
- Reduced Glutathione + Estrone-2,3-Quinone <-> 2-Hydroxyestrone-1-S-Glutathione in the cytosol. Glutathione Transferase (EC 2.5.1.18), no gene assigned. PMID 12119004, 9380738.
- Reduced Glutathione + Estrone-2,3-Quinone <-> 2-Hydroxyestrone-4-S-Glutathione in the cytosol. Glutathione Transferase (EC 2.5.1.18), no gene assigned. PMID 9380738.
- Oxygen + Proton + Nicotinamide Adenine Dinucleotide Phosphate - Reduced + Estrone -> Water + Nicotinamide Adenine Dinucleotide Phosphate + 16Alpha-Hydroxyestrone in the cytosol. Unspecific Monooxygenase (EC 1.14.14.1), no gene assigned. PMID 10337002, 12038704.
- 3'-Phosphoadenylyl Sulfate + 17Alpha-Hydroxypregnenolone -> Proton + Adenosine 3,5-Bismonophosphate + 17Alpha-Hydroxypregnenolone Sulfate in the cytosol. Alcohol Sulfotransferase (EC 2.8.2.2), encoded by SULT2B1. PMID 1606923, 10049998.
- Nicotinamide Adenine Dinucleotide + 17Alpha-Hydroxypregnenolone -> Proton + Nicotinamide Adenine Dinucleotide - Reduced + Pregn-5-Ene-3,20-Dione-17-Ol in the cytosol. 3Beta-Hydroxy-Delta5-Steroid Dehydrogenase (EC 1.1.1.145), encoded by HSD3B1 or HSD3B2. PMID 2243100, 2770297, 1944309, 12832414.
- Pregn-5-Ene-3,20-Dione-17-Ol -> 17Alpha-Hydroxyprogesterone in the cytosol. Steroid Delta-Isomerase (EC 5.3.3.1), encoded by HSD3B1 or HSD3B2. PMID 2243100.
- Nicotinamide Adenine Dinucleotide + 3Beta-Hydroxyandrost-5-En-17-One -> Proton + Nicotinamide Adenine Dinucleotide - Reduced + Androst-5-Ene-3,17-Dione in the endoplasmic reticulum. 3Beta-Hydroxy-Delta5-Steroid Dehydrogenase (EC 1.1.1.145), encoded by HSD3B1 or HSD3B2.
- Proton + Nicotinamide Adenine Dinucleotide + Androst-5-Ene-3,17-Dione -> Nicotinamide Adenine Dinucleotide - Reduced + Androst-4-Ene-3,17-Dione in the endoplasmic reticulum. Steroid Delta-Isomerase (EC 5.3.3.1), encoded by HSD3B1 or HSD3B2. PMID 2243100, 9536209.
- Proton + Nicotinamide Adenine Dinucleotide Phosphate - Reduced + Testosterone -> Nicotinamide Adenine Dinucleotide Phosphate + 17Beta-Hydroxy-5Alpha-Androstan-3-One in the cytosol. 3-Oxo-5Alpha-Steroid 4-Dehydrogenase (NADP+) (EC 1.3.1.22), encoded by SRD5A2 or SRD5A3 or SRD5A1. PMID 2339109, 1944596, 9208814, 17986282, 9536209.
- Oxygen + 2 Proton + Testosterone -> Water + W Hydroxy Testosterone in the cytosol. Unspecific Monooxygenase (EC 1.14.14.1), encoded by CYP3A43 or CYP2D6 or CYP3A5 or CYP2C18 or CYP2E1 or CYP2J2 or CYP19A1 or CYP1B1 or CYP2C9 or CYP2C8 or CYP1A1 or CYP1A2 or CYP4B1 or CYP2U1 or CYP3A4 or CYP3A7 or CYP2C19 or CYP2S1 or CYP4F11 or CYP4Z1 or CYP4F12 or CYP4X1 or CYP4F8 or CYP2B6 or CYP2F1 or CYP2A13 or CYP2A7 or CYP2A6.
- Oxygen + W Hydroxy Testosterone -> Hydrogen Peroxide + 19-Oxo-Testosterone in the cytosol. Unspecific Monooxygenase (EC 1.14.14.1), encoded by CYP3A43 or CYP2D6 or CYP3A5 or CYP2C18 or CYP2E1 or CYP2J2 or CYP19A1 or CYP1B1 or CYP2C9 or CYP2C8 or CYP1A1 or CYP1A2 or CYP4B1 or CYP2U1 or CYP3A4 or CYP3A7 or CYP2C19 or CYP2S1 or CYP4F11 or CYP4Z1 or CYP4F12 or CYP4X1 or CYP4F8 or CYP2B6 or CYP2F1 or CYP2A13 or CYP2A7 or CYP2A6.
- Oxygen + Proton + 19-Oxo-Testosterone -> Water + Formate + Estradiol in the cytosol. Unspecific Monooxygenase (EC 1.14.14.1), encoded by CYP3A43 or CYP2D6 or CYP3A5 or CYP2C18 or CYP2E1 or CYP2J2 or CYP19A1 or CYP1B1 or CYP2C9 or CYP2C8 or CYP1A1 or CYP1A2 or CYP4B1 or CYP2U1 or CYP3A4 or CYP3A7 or CYP2C19 or CYP2S1 or CYP4F11 or CYP4Z1 or CYP4F12 or CYP4X1 or CYP4F8 or CYP2B6 or CYP2F1 or CYP2A13 or CYP2A7 or CYP2A6.
- Oxygen + Proton + Nicotinamide Adenine Dinucleotide Phosphate - Reduced + Estradiol -> Water + Nicotinamide Adenine Dinucleotide Phosphate + 4-Hydroxyestradiol in the cytosol. Quinine 3-Monooxygenase (EC 1.14.13.67), no gene assigned. PMID 1449532, 9380738.
- 2 Water + 17Beta-Estradiol-3,4-Semiquinone <-> Hydrogen Peroxide + 4-Hydroxyestradiol in the cytosol. Peroxidase (EC 1.11.1.7, 1.11.1.8, 1.11.2.2), encoded by MPO or TPO or PRDX6 or LPO or EPX.
- Oxygen + Proton + Nicotinamide Adenine Dinucleotide Phosphate - Reduced + Estradiol -> Water + Nicotinamide Adenine Dinucleotide Phosphate + 2-Hydroxyestradiol in the cytosol. Unspecific Monooxygenase (EC 1.14.14.1), no gene assigned. PMID 9380738.
- 2 Water + 17Beta-Estradiol-2,3-Semiquinone <-> Hydrogen Peroxide + 2-Hydroxyestradiol in the cytosol. Peroxidase (EC 1.11.1.7, 1.11.1.8, 1.11.2.2), encoded by MPO or TPO or PRDX6 or LPO or EPX.
- 2 Water + 17Beta-Estradiol-3,4-Semiquinone <-> Hydrogen Peroxide + 4-Hydroxyestradiol in the lysosome. Peroxidase (EC 1.11.1.7, 1.11.1.8, 1.11.2.2), encoded by MPO or TPO or PRDX6 or LPO or EPX.
- 2 Water + 17Beta-Estradiol-2,3-Semiquinone <-> Hydrogen Peroxide + 2-Hydroxyestradiol in the lysosome. Peroxidase (EC 1.11.1.7, 1.11.1.8, 1.11.2.2), encoded by MPO or TPO or PRDX6 or LPO or EPX.